Relations of Homo sapiens RASGRF1 in PhosphoSitePlus, through Pathway Commons

RASGRF1 has its phosphorylation controlled by PRKACA [PMID 10601308, 15853814].